Reaction: NAD+ + (Hydroxymethylphenyl)succinyl-CoA <-> NADH + H+ + Benzoylsuccinyl-CoA (SABIO-RK)